MNXR109810: S-adenosyl-L-methionine:trichlorophenol O-methyltransferase

Reaction: S-adenosyl-L-homocysteine + 2,4,6-trichloroanisole = S-adenosyl-L-methionine + 2,4,6-trichlorophenol
Mass and charge balanced.
Compounds:
- S-adenosyl-L-homocysteine (MNXM1102167; chebi:57856), C14H20N6O5S, charge 0, SMILES NC1=NC=NC2=C1N=CN2[C@@H]1O[C@H](CSCC[C@H]([NH3+])C(=O)[O-])[C@@H](O)[C@H]1O
- 2,4,6-trichloroanisole (MNXM6676; chebi:19333), C7H5Cl3O, charge 0, SMILES COC1=C(Cl)C=C(Cl)C=C1Cl
- S-adenosyl-L-methionine (MNXM1363767; chebi:59789), C15H23N6O5S, charge 1, SMILES C[S+](CC[C@H]([NH3+])C(=O)[O-])C[C@H]1O[C@@H](N2C=NC3=C2N=CN=C3N)[C@H](O)[C@@H]1O
- 2,4,6-trichlorophenol (MNXM4958; chebi:140426), C6H2Cl3O, charge -1, SMILES [O-]C1=C(Cl)C=C(Cl)C=C1Cl
EC numbers: 2.1.1.136 (chlorophenol O-methyltransferase)

The same reaction in each source database:
- KEGG R05754 (S-adenosyl-L-methionine:trichlorophenol O-methyltransferase): S-Adenosyl-L-methionine + 2,4,6-Trichlorophenol <=> S-Adenosyl-L-homocysteine + 2,4.6-Trichloroanisole
- MetaCyc 2.1.1.136-RXN: S-adenosyl-L-methionine + 2,4,6-trichlorophenol => trichloroanisole + S-adenosyl-L-homocysteine
- Rhea 18909: 2,4,6-trichlorophenol + S-adenosyl-L-methionine = 2,4,6-trichloroanisole + S-adenosyl-L-homocysteine
- ModelSEED rxn04008 (S-adenosyl-L-methionine:trichlorophenol O-methyltransferase; R05754; chlorophenol O-methyltransferase; halogenated phenol O-methyltransferase, trichlorophenol O-methyltransferase): S-Adenosyl-L-methionine + 2,4,6-Trichlorophenol = S-Adenosyl-homocysteine + 2,4.6-Trichloroanisole
